(-)-alpha-Cuprenene (cpd21413) in ModelSEED biochemistry

formula C15H24, charge 0, mass 204.0; SMILES CC1=CC=C([C@@]2(C)CCCC2(C)C)CC1; InChIKey DYQFFTPJVWEYMH-OAHLLOKOSA-N

Synonyms: 1-methyl-4-[(1S)-1,2,2-trimethylcyclopentyl]cyclohexa-1,3-diene

KEGG C20180; MetaCyc CPD-8243; ChEBI 63701

Formed in:
- Farnesyldiphosphate => PPi + (-)-alpha-Cuprenene (rxn16733, EC 4.2.3.95)
Consumed in:
- (-)-alpha-Cuprenene => 2 H+ + (-)-cuparene (rxn24916)
- (-)-alpha-Cuprenene + Acceptor <=> (-)-cuparene + Donor-H2 (rxn41731, EC 1.3.-.-)